Reaction: 7 malonyl-CoA + 7 H(+) = 6-[2-(2,4-dihydroxy-6-methylphenyl)-2-oxoethyl]-4-hydroxy-pyran-2-one + 7 CO2 + 7 CoA + H2O
Mass and charge balanced.
Compounds:
- malonyl-CoA (MNXM1106093; chebi:57384), C24H33N7O19P3S, charge -5, SMILES CC(C)(COP(=O)([O-])OP(=O)([O-])OC[C@H]1O[C@@H](N2C=NC3=C2N=CN=C3N)[C@H](O)[C@@H]1OP(=O)([O-])[O-])[C@@H](O)C(=O)NCCC(=O)NCCSC(=O)CC(=O)[O-]
- H(+) (MNXM1; mnx:PROTON), H, charge 1, SMILES [H+]
- 6-[2-(2,4-dihydroxy-6-methylphenyl)-2-oxoethyl]-4-hydroxy-pyran-2-one (MNXM11803; chebi:74295), C14H12O6, charge 0, SMILES CC1=CC(O)=CC(O)=C1C(=O)CC1=CC(O)=CC(=O)O1
- CO2 (MNXM13; chebi:16526), CO2, charge 0, SMILES O=C=O
- CoA (MNXM727276; chebi:57287), C21H32N7O16P3S, charge -4, SMILES CC(C)(COP(=O)([O-])OP(=O)([O-])OC[C@H]1O[C@@H](N2C=NC3=C2N=CN=C3N)[C@H](O)[C@@H]1OP(=O)([O-])[O-])[C@@H](O)C(=O)NCCC(=O)NCCS
- H2O (WATER; mnx:WATER), H2O, charge 0, SMILES [H]O[H]

The same reaction in each source database:
- MetaCyc: 7 malonyl-CoA + 7 H+ => 6-[2-(2,4-dihydroxy-6-methylphenyl)-2-oxoethyl]-4-hydroxypyran-2-one + 7 coenzyme A + 7 CO2 + H2O
- ModelSEED: 6 H+ + 7 Malonyl-CoA = H2O + 7 CoA + 7 CO2 + heptaketide pyrone

Names: RXN-10733.c
EC numbers: 2.3.1; 2.3.1.-
Source identifiers: MetaCyc RXN-10733, ModelSEED rxn21088
MetaNetX MNXR116494
